Organism: Homo sapiens

Regulation collected from pathway and interaction resources:
FOXP3 (Forkhead box protein P3) regulates transcription of [this gene product] [HTRIdb; PMID 20554955]

Intercellular roles and location: intracellular, transmembrane

Target: LRRC63
Identifier: Q05C16
Protein name: Leucine-rich repeat-containing protein 63